Pathway figure: GenMapp pathway showing the impact of 1 week of STZ-DM on transcription in pathways related to cytokines and the inflammatory response
Paper: Using gene chips to identify organ-specific, smooth muscle responses to experimental diabetes: potential applications to urological diseases. Jason D. Hipp, et al. BJU Int. ;99(2):418-430. PMC2013735, FIG. 4
Automatic matches of the figure's words to Homo sapiens gene names (unchecked): GEM, GNAT2, ENAH, WAS

Caption: GenMapp pathway showing the impact of 1 week of STZ-DM on transcription in pathways related to cytokines and the inflammatory response. Again, although this pathway was not specifically developed for the detrusor or corporal myocyte, there is enough transcriptional overlap to make this a useful illustrative tool.
